toll-like receptor 6
KEGG ortholog K10169
Symbol: TLR6, CD286

Pathways:
* Phagosome (map04145)
* Toll-like receptor signaling pathway (map04620)
* Salmonella infection (map05132)
* Chagas disease (map05142)
* Tuberculosis (map05152)
* Lipid and atherosclerosis (map05417)

Functional classification:
* KEGG Orthology (KO) > Brite Hierarchies > Protein families: genetic information processing > Membrane trafficking
* KEGG Orthology (KO) > Brite Hierarchies > Protein families: signaling and cellular processes > Pattern recognition receptors
* KEGG Orthology (KO) > Brite Hierarchies > Protein families: signaling and cellular processes > CD molecules
* Membrane trafficking > Endocytosis > Phagocytosis > Toll-like receptors
* Pattern recognition receptors > Membrane-bound pattern recognition receptors > Toll-like receptors
* CD molecules > Proteins

Genes in model organisms:
* Homo sapiens (human): TLR6
* Mus musculus (house mouse): Tlr6
* Rattus norvegicus (rat): Tlr6

References:
* Takeuchi O et al. TLR6: A novel member of an expanding toll-like receptor family. Gene 231:59-65 (1999) doi:10.1016/S0378-1119(99)00098-0
* Bulut Y et al. Cooperation of Toll-like receptor 2 and 6 for cellular activation by soluble tuberculosis factor and Borrelia burgdorferi outer surface protein A lipoprotein: role of Toll-interacting protein and IL-1 receptor signaling molecules in Toll-like receptor 2 signaling. J Immunol 167:987-94 (2001) doi:10.4049/jimmunol.167.2.987
